RHEA:46016: (20R)-20-hydroxypregn-4-en-3-one + NAD(+) = progesterone + NADH + H(+)

Left side:
- (20R)-20-hydroxypregn-4-en-3-one: CHEBI:36729; formula C21H32O2, charge 0; SMILES C[C@@H](O)[C@H]1CC[C@H]2[C@@H]3CCC4=CC(=O)CC[C@]4(C)[C@H]3CC[C@]12C
- NAD(+) [NAD(1−)]: CHEBI:57540; formula C21H26N7O14P2, charge -1; SMILES NC(=O)c1ccc[n+]([C@@H]2O[C@H](COP(=O)([O-])OP(=O)([O-])OC[C@H]3O[C@@H](n4cnc5c(N)ncnc54)[C@H](O)[C@@H]3O)[C@@H](O)[C@H]2O)c1
Right side:
- progesterone: CHEBI:17026; formula C21H30O2, charge 0; SMILES CC(=O)[C@H]1CC[C@H]2[C@@H]3CCC4=CC(=O)CC[C@]4(C)[C@H]3CC[C@]12C
- NADH [NADH(2−)]: CHEBI:57945; formula C21H27N7O14P2, charge -2; SMILES NC(=O)C1=CN([C@@H]2O[C@H](COP(=O)([O-])OP(=O)([O-])OC[C@H]3O[C@@H](n4cnc5c(N)ncnc54)[C@H](O)[C@@H]3O)[C@@H](O)[C@H]2O)C=CC1
- H(+) [hydron]: CHEBI:15378; formula H, charge 1; SMILES [H+]
Reaction SMILES (left to right): [H][C@@]12CCC3=CC(=O)CC[C@]3(C)[C@@]1([H])CC[C@@]1(C)[C@@]2([H])CC[C@]1([H])[C@@H](C)O.NC(=O)C1=CC=C[N+]([C@@H]2O[C@H](COP(=O)([O-])OP(=O)([O-])OC[C@H]3O[C@@H](N4C=NC5=C4N=CN=C5N)[C@H](O)[C@@H]3O)[C@@H](O)[C@H]2O)=C1>>[H][C@@]12CCC3=CC(=O)CC[C@]3(C)[C@@]1([H])CC[C@]1(C)[C@@H](C(C)=O)CC[C@@]21[H].NC(=O)C1=CN([C@@H]2O[C@H](COP(=O)([O-])OP(=O)([O-])OC[C@H]3O[C@@H](N4C=NC5=C4N=CN=C5N)[C@H](O)[C@@H]3O)[C@@H](O)[C@H]2O)C=CC1.[H+]
Status: approved, chemically balanced.

Enzymes curated in Swiss-Prot (1 proteins, 1 organisms):
- Mycobacterium tuberculosis (strain ATCC 25618 / H37Rv): fabG3, 3-alpha-(or 20-beta)-hydroxysteroid dehydrogenase (P9WGT1; physiological direction left-to-right and right-to-left; experimental; PMID:12524453)

Literature: PMID:12524453
